MNXR148316: S-adenosyl-L-methionine:N6-(delta2-isopentenyl)-adenine 3-(3-amino-3-carboxypropyl)-transferase

Reaction: S-methyl-5'-thioadenosine (MNXM1101977) + H(+) (MNXM1) + discadenine (MNXM4578) = S-adenosyl-L-methionine (MNXM1363767) + N(6)-dimethylallyladenine (MNXM727256)
Mass and charge balanced.
EC numbers: 2.5.1.24 (discadenine synthase)

The same reaction in each source database:
- KEGG R03726 (S-adenosyl-L-methionine:N6-(delta2-isopentenyl)-adenine 3-(3-amino-3-carboxypropyl)-transferase): S-Adenosyl-L-methionine + N6-(Delta2-Isopentenyl)-adenine <=> 5'-Methylthioadenosine + Discadenine
- MetaCyc DISCADENINE-SYNTHASE-RXN: S-adenosyl-L-methionine + N6-dimethylallyladenine => H+ + discadenine + S-methyl-5'-thioadenosine
- Rhea 19581: N(6)-dimethylallyladenine + S-adenosyl-L-methionine = discadenine + S-methyl-5'-thioadenosine + H(+)
- ModelSEED rxn02645 (S-Adenosyl-L-methionine:N6-(delta2-isopentenyl)-adenine 3-(3-amino-3-carboxypropyl)-transferase; 3-(3-amino-3-carboxypropyl)-transferase; R03726; S-Adenosyl-L-methionine:N6-(delta2-isopentenyl)-adenine; S-adenosyl-L-methionine:6-N-(delta2-isopentenyl)-adenine 3-(3-amino-3-carboxypropyl)-transferase; S-adenosyl-L-methionine:N6-(delta2-isopentenyl)-adenine 3-(3-amino-3-carboxypropyl)-transferase; discadenine synthase; discadenine synthetase): S-Adenosyl-L-methionine + N6-Dimethylallyladenine = H+ + 5-Methylthioadenosine + Discadenine
